Relations of Homo sapiens RXRA in Comparative Toxicogenomics Database, through Pathway Commons
Pathway Commons computed the links between genes from records about chemicals. Many just mean that two genes share a chemical or a treatment in the cited papers.

RXRA changes the state of APP [PMID 19659691]; NCOA1 [PMID 25279795]; NCOA2 [PMID 25279795]; NCOA3 [PMID 16456540]; VDR [PMID 25279795].
RXRA controls expression of ABCG2 [PMID 22093699]; APOA2 [PMID 8668150, 19710929]; CETP [PMID 10683381, 12798933, 16024916, 20494359, 26984517]; CYP19A1 [PMID 15941851]; CYP24A1; CYP26A1 [PMID 17244623]; CYP2B6 [PMID 31312845]; CYP3A4 [PMID 23732298, 25069801]; CYP7A1 [PMID 10777541]; HSD11B2 [PMID 31927052]; PDGFA; PPARG [PMID 16213464]; PSG5 [PMID 17475324]; SLC10A1; SLC30A10; SOX3 [PMID 17005281]; SULT2A1 [PMID 15635043, 20110263, 21315811]; UGDH [PMID 16292757].
RXRA has its expression controlled by INS [PMID 28628672]; PPARA [PMID 19751795]; SOD2.
RXRA has its state changed by ABCA1 [PMID 11779144, 15983222, 20655299, 22022523]; ABCG5 [PMID 11779144, 15696852]; ABCG8 [PMID 11779144, 15696852]; AGER [PMID 11779144, 20372816]; AHR [PMID 11779144, 22234961]; AKR1B10 [PMID 11779144, 21187079]; AKR1C3 [PMID 11779144, 21187079]; ALDH1A1 [PMID 14592536, 15171703, 16757381, 16946489, 17306764, 17392484 and 6 more]; ALDH1A2 [PMID 10862743, 12547725, 14592536, 15171703, 16166285, 16368932 and 14 more]; ALDH1A3 [PMID 14592536, 15171703, 16207763, 16757381, 16836633, 16946489 and 11 more]; APOA1 [PMID 11779144, 15983222, 19797938, 23041272, 25204422]; CAV3 [PMID 11779144, 19221014]; CD247 [PMID 15578590, 15647825, 15919092, 15992766, 16204233, 19244278 and 6 more]; CD28 [PMID 15578590, 15647825, 15919092, 15992766, 16204233, 19244278 and 6 more]; CD3D [PMID 15578590, 15647825, 15919092, 15992766, 16204233, 19244278 and 6 more]; CD3E [PMID 15578590, 15647825, 15919092, 15992766, 16204233, 19244278 and 6 more]; CD3G [PMID 15578590, 15647825, 15919092, 15992766, 16204233, 19244278 and 6 more]; CES1 [PMID 16258897, 21049984]; CES2 [PMID 16258897, 21049984]; CETP [PMID 11779144]; CXCL8 [PMID 19244278, 28238931]; CYP1A1 [PMID 10874126, 11779144, 22234961, 30639747]; CYP1A2 [PMID 12814970, 21689630]; CYP1B1 [PMID 15479032, 21689630]; CYP26A1 [PMID 12091498, 14592536, 15171703, 16757381, 16946489, 17306764 and 9 more].
RXRA has its state changed by CYP26B1 [PMID 14592536, 15171703, 16757381, 16946489, 17306764, 17392484 and 6 more]; CYP27A1 [PMID 11779144, 12531903]; CYP27B1 [PMID 15578590, 15647825, 15919092, 15992766, 16204233, 16494812 and 8 more]; CYP2C8 [PMID 10874126, 30639747]; CYP2C9 [PMID 10874126, 23545481, 23843199, 30639747]; CYP2E1 [PMID 31501917, 31875996]; CYP3A4 [PMID 10874126, 22186153, 23545481, 23843199, 30639747]; CYP7A1 [PMID 11779144, 30709899]; DHCR24 [PMID 11779144, 23042211]; DHCR7 [PMID 11779144, 15896653, 16446309]; DIO1 [PMID 17105838, 31566444]; FADS1 [PMID 16258897]; FDFT1 [PMID 11779144, 17483544]; FGF19 [PMID 11779144, 30996006]; FGF23 [PMID 15264182, 15578590, 15647825, 15917335, 15919092, 15992766 and 8 more]; FLG [PMID 23843199, 24380925]; GC [PMID 6894152, 15578590, 15647825, 15919092, 15992766, 16204233 and 6 more]; GH1 [PMID 17311540, 17324600, 31566444]; HCAR2 [PMID 14592536, 15171703, 16386710, 16757381, 16946489, 17306764 and 6 more]; HCAR3 [PMID 14592536, 15171703, 16386710, 16757381, 16946489, 17306764 and 6 more]; HMGCR [PMID 11779144, 23063590]; HMOX1 [PMID 14592536, 15171703, 16757381, 16946489, 17306764, 17392484 and 6 more]; HSPA1A [PMID 19244278, 31730894]; IRS1 [PMID 10591678, 11779144]; KL [PMID 17710231, 21917910].
RXRA has its state changed by LDLR [PMID 11779144, 12477733, 16477808]; MAPK1 [PMID 7791761, 10377179, 10938135, 11467847, 11826406, 12048211 and 11 more]; MAPK3 [PMID 7791761, 10377179, 10383391, 10938135, 11467847, 11606411 and 15 more]; MIR125A [PMID 11779144, 33952798]; MSR1 [PMID 11779144, 20372816]; MVK [PMID 11779144, 12477733, 24073415]; NCOA1 [PMID 25279795]; NR1H4 [PMID 11779144, 30996006]; PLA2G5 [PMID 9495842, 16258897]; PLD2 [PMID 11779144, 16118212]; PON1 [PMID 11779144, 12615663, 16229851, 16331452]; PPARG [PMID 11779144, 12044893, 14592536, 15171703, 16757381, 16946405 and 9 more]; PTGDS [PMID 14592536, 15171703, 16386710, 16757381, 16946489, 17306764 and 6 more]; PTGS1 [PMID 14592536, 15171703, 16386710, 16757381, 16946489, 17306764 and 6 more]; PTH [PMID 15578590, 15647825, 15891005, 15919092, 15992766, 16204233 and 6 more]; RDH10 [PMID 14592536, 15171703, 16757381, 16946489, 16982809, 17306764 and 6 more]; SDR16C5 [PMID 14592536, 15171703, 16757381, 16946489, 17306764, 17392484 and 6 more]; SLC22A6 [PMID 21244849, 21689630]; SLCO1B1 [PMID 11779144, 15578590, 15824121, 16046661, 16534140, 20153625 and 6 more]; SLCO1B3 [PMID 11779144, 15578590, 15824121, 16046661, 16534140, 20153625 and 1 more]; SLCO2B1 [PMID 11779144, 16046661]; SRC [PMID 11779144, 30996006]; SREBF1 [PMID 11779144]; SREBF2 [PMID 11779144, 16946405, 28057006, 33677747]; SULT2A1 [PMID 15578590, 15824121, 20153625, 21917910].
RXRA has its state changed by UBE2I [PMID 11779144, 33677747]; VDR [PMID 11779144, 25498546]; ZNF366 [PMID 20008677].
RXRA is affected by (-)-anisomycin [PMID 16038797, 16184197]; (-)-epigallocatechin 3-gallate [PMID 20706672]; (4Z,7Z,10Z,13Z,16Z)-docosa-4,7,10,13,16-pentaenoic acid; (R,R,R)-alpha-tocopherol [PMID 15225641]; 1-naphthyl isothiocyanate [PMID 27344345]; 13-cis-retinal [PMID 16632523]; 15-deoxy-delta(12,14)-prostaglandin J2 [PMID 15254749]; 1alpha,25-dihydroxy-2beta-(3-hydroxypropoxy)vitamin D3 [PMID 20947021]; 2,3,7,8-tetrachlorodibenzodioxine [PMID 15075337, 15667827, 19684285, 20106945, 24058054]; 2-hydroxyphytanic acid; 3,3',5,5'-tetraiodothyroacetic acid; 3-isobutyl-1-methyl-7H-xanthine [PMID 28628672]; 4,4'-sulfonyldiphenol [PMID 28628672]; 4-\{[(5,5,8,8-tetramethyl-5,6,7,8-tetrahydronaphthalen-2-yl)carbonyl]amino\}benzoic acid [PMID 21543282]; 4-hydroxyphenyl retinamide [PMID 15375546, 16570282, 16632523]; 9-cis-retinal [PMID 16632523, 19686701]; 9-cis-retinoic acid [PMID 11139446, 15178767, 15375546, 15509776, 15731112, 15941851 and 9 more]; Aflatoxin B2 alpha [PMID 30157460]; Arsenic Trioxide [PMID 15688020, 16184197, 19769630]; Butylbenzyl phthalate; Calphostin C [PMID 15225641]; Clofop [PMID 11779144]; Copper [PMID 30911355]; Di-n-hexyl phthalate; Diisodecyl phthalate.
RXRA is affected by Dimethyl phthalate; GW 1929 [PMID 20008677]; Lactic Acid [PMID 30851411]; N,N-dimethylformamide [PMID 31875996]; N-acetyl-L-cysteine [PMID 18829485]; N-benzyloxycarbonyl-L-leucyl-L-leucyl-L-leucinal [PMID 12970875, 15707588, 17170071, 22310326]; Osajin [PMID 20706672]; Pitavastatin [PMID 11779144]; Resveratrol [PMID 21689630]; Ro 41-5253 [PMID 25550158]; Rosavin [PMID 20706672]; Rosiglitazone [PMID 12777391, 15254749, 25596134]; S-(1,2-dichlorovinyl)-L-cysteine [PMID 35811015]; Selenium [PMID 15318950]; Sorbitan monooleate; Sudan III [PMID 15585952]; Thyroxine; U0126 [PMID 20371703, 31875996]; Vitamin D metabolite [PMID 21917910]; afimoxifene [PMID 21233418]; aflatoxin B1 [PMID 21641981, 27153756, 30157460, 36066700]; alfacalcidol [PMID 20947021]; all-cis-docosa-7,10,13,16-tetraenoic acid; all-trans-4-oxoretinoic acid [PMID 30639747]; all-trans-acitretin.
RXRA is affected by all-trans-retinoic acid [PMID 1312717, 7556191, 11504768, 14592536, 15126328, 15171703 and 24 more]; all-trans-retinol [PMID 17219422]; allyl isothiocyanate [PMID 25069801]; alpha-linolenic acid; anthra[1,9-cd]pyrazol-6(2H)-one [PMID 16184197]; aphidicolin [PMID 14738865]; arachidonic acid; aristolochic acid A [PMID 33212167]; arotinoid acid [PMID 21543282]; beauvericin [PMID 32407736]; benzo[a]pyrene [PMID 19244278, 20064835, 22316170, 26238291, 27901495, 30157460 and 2 more]; benzo[a]pyrene diol epoxide I [PMID 19150397, 26238291]; beta-carotene [PMID 16632523]; bexarotene; bezafibrate [PMID 11779144]; bis(2-ethylhexyl) phthalate; bisphenol A; butanal [PMID 26079696]; cadmium dichloride [PMID 25596134]; caffeine [PMID 35688186]; calciol [PMID 22474172, 36066700]; calcitriol [PMID 11504768, 15578590, 15647825, 15919092, 15992766, 16204233 and 7 more]; capsaicin [PMID 18769453]; carnosic acid [PMID 11504768]; cerivastatin [PMID 11779144].
RXRA is affected by chelator [PMID 30911355]; chloroacetaldehyde [PMID 25596134]; chlorogenic acid [PMID 20706672]; cholesterol [PMID 11779144]; cisplatin [PMID 27392435]; clofibrate [PMID 11779144, 18812576]; copper(II) sulfate [PMID 19549813]; crocidolite asbestos [PMID 17331233]; curcumin [PMID 20153625]; cyclosporin A [PMID 19770486, 25596134]; dexamethasone [PMID 19022236, 28628672, 34464682]; dibutyl phthalate; dibutylstannane [PMID 29787037]; dicrotophos [PMID 28302478]; diethyl phthalate; diheptyl phthalate; diisononyl phthalate; dimethylarsinous acid [PMID 19084030]; dioxygen [PMID 21113404, 25596134]; dipentyl phthalate; dipropyl phthalate; docosahexaenoic acid; doxorubicin [PMID 29803840]; enniatin [PMID 32407736]; equilin.
RXRA is affected by estrogen [PMID 21233418]; ethanol [PMID 20007851, 23273579, 35149083]; etoposide [PMID 25914138]; farnesol [PMID 11779144]; fenofibrate [PMID 25596134]; fentin chloride [PMID 15941851]; fentin hydroxide [PMID 15941851]; fenvalerate [PMID 20143881]; fipronil [PMID 27091632]; flurbiprofen [PMID 19659691]; fluvastatin [PMID 11779144]; genistein [PMID 20706672, 21689630]; geranylgeraniol [PMID 11779144]; hydrogen peroxide [PMID 20044591]; ibuprofen [PMID 25596134]; indometacin [PMID 15899809, 28628672]; isotretinoin [PMID 16632523, 21543282]; leptomycin B [PMID 14592536]; linoleic acid; lipopolysaccharide [PMID 12388159, 16847310, 35811015]; lithocholic acid [PMID 15578590, 15824121, 20153625, 21917910]; menadione [PMID 20044591]; menaquinone [PMID 17270033]; methoprene; methyltestosterone [PMID 27344345].
RXRA is affected by mevalonic acid [PMID 11779144]; mono(2-ethylhexyl) phthalate; obeticholic acid [PMID 27939613]; okadaic acid [PMID 15225641]; oleic acid; ozone [PMID 35430440]; paracetamol [PMID 21420995, 26690555, 29067470, 33387578]; penconazole [PMID 23811263]; perfluorooctanoic acid [PMID 19751795, 36326898]; phorbol 13-acetate 12-myristate [PMID 12970875]; phthalic acid; pioglitazone [PMID 11779144]; pirinixic acid [PMID 26135921]; pitavastatin [PMID 11779144]; poly(propyleneimine) analog [PMID 16308212]; progesterone [PMID 18037150]; rifampicin [PMID 16632523]; sodium arsenite [PMID 15833926, 19084030, 19822182, 23221991, 28589171, 30528433 and 1 more]; tamibarotene [PMID 16224062]; teniposide [PMID 25914138]; tiratricol; tributylstannane [PMID 15941851, 27131391, 29787037, 30027469, 30639747]; triphenylphosphane oxide [PMID 27725436]; triphenyltin analog [PMID 27894914]; troglitazone [PMID 15581905, 20008677].
RXRA is affected by valproic acid [PMID 17292431, 25979313, 28853863, 29154799, 29201983].
RXRA is in a complex with ABCB11; ABCC2; ABCG2; CD1D; CYP24A1; CYP3A4; CYP7A1; KLF5; MED1; NCOA1 [PMID 9430642, 14681455, 19917671, 20682316, 21049972]; NCOA2 [PMID 11981034, 14681455, 17947383, 20063036, 21049972, 21152046 and 3 more]; NCOA3; NFE2L2; NOS2; NR0B1; NR0B2; NR1H4; NR1I2 [PMID 14681455, 23602807]; NR1I3; NR4A1; NRIP1; PDGFA; PDK4; PPARA; PPARD.
RXRA is in a complex with PPARG; PPARGC1A; PPARGC1B; PSG5; RARA [PMID 8616895, 10698945, 14681455, 21152046]; RARG; SLC2A4; SLC30A10; SLCO1A2; VDR [PMID 8164684, 14681455, 15225774, 20171278, 22179700, 24466413 and 1 more].